Organism: Homo sapiens

Regulation collected from pathway and interaction resources:
- SMARCA4 (SWI/SNF-related matrix-associated actin-dependent regulator of chromatin subfamily A member 4) activates [this gene product] [HINT, SIGNOR, SPIKE, Wang; PMID 10078207, 12368262, 15985610, 23540691, 32001526, 33961781, 35271311, 35477757, 36496390, 16713569]
- SMARCA2 (SWI/SNF-related matrix-associated actin-dependent regulator of chromatin subfamily A member 2) activates [this gene product] [HINT, IntAct, SIGNOR, SPIKE; PMID 33961781, 21653829, 10078207, 16713569]
- AKT1 (RAC-alpha serine/threonine-protein kinase) acts on [this gene product] [InnateDB, NetworKIN; PMID 16568092, 17570479]
- MAP3K3 (Mitogen-activated protein kinase kinase kinase 3) acts on [this gene product] [PhosphoPoint, SPIKE; PMID 14743216, 17145710]
- ATM (Serine-protein kinase ATM) activates [this gene product] [PhosphoSite, SPIKE, iPTMnet; PMID 19525936]
- ATR (Serine/threonine-protein kinase ATR) activates [this gene product] [PhosphoSite, SPIKE, iPTMnet; PMID 19525936]
- GSK3B (Glycogen synthase kinase-3 beta) activates [this gene product] [NetworKIN, PhosphoNetworks, Wang; PMID 17570479]
- MCPH1 (Microcephalin) activates [this gene product] [SPIKE; PMID 19525936]
- Signalling regulators without a cited paper, each activates [this gene product]: CDK4, CDK6, CDK7, CSNK2A1, MAPK9, PRKACA, STK17A [PhosphoNetworks, Wang]; LCK, TYK2 [Wang]
- Phosphorylation at Ser969 by ATR [PhosphoSite]; ATM [PhosphoSite]
- Binding partners, no direction known: ACTL6A [HINT, SPIKE; PMID 33961781, 35271311, 17145710]; ARID1A [HINT, SPIKE; PMID 11780067, 32001526, 33961781, 34591612, 35271311, 17145710]; ARID1B [HINT, IntAct; PMID 33961781, 35271311, 36950384]; ARID2 [HINT, SPIKE; PMID 15985610, 33961781, 35477757, 36496390, 17145710]; ARRB2 [HPRD, SPIKE; PMID 16169070, 16713569]; ATXN1 [HPRD, SPIKE; PMID 16713569]; BAZ1B [HPRD, SPIKE; PMID 12837248, 16713569]; ITSN1 [HPRD, SPIKE; PMID 16169070, 16713569]; NOVA1 [HPRD, SPIKE; PMID 16169070, 16713569]; PEX14 [HPRD, SPIKE; PMID 16169070, 16713569]; PHYHIP [HPRD, SPIKE; PMID 16169070, 16713569]; POLR2C [HPRD, SPIKE; PMID 16169070, 16713569]; RELB [HPRD, NetPath, SPIKE, Wang; PMID 14743216, 17145710]; SMARCB1 [HINT, HuRI, IntAct, SPIKE; PMID 10078207, 30108113, 31759698, 32001526, 33024572, 33961781, 34133714, 34591612, 35271311, 35477757, 36496390, 32296183, 16713569]; SMARCC1 [HINT, Wang; PMID 24421395, 33961781]; SMARCD1 [HINT, IntAct, SPIKE, Wang; PMID 12917342, 32001526, 33961781, 34591612, 35271311, 35477757, 36496390, 16713569]; SMARCD3 [HINT, SPIKE; PMID 33961781, 35271311, 16713569]; SMARCE1 [BioGRID, HINT; PMID 19164553, 16199878, 32001526, 33961781, 35271311, 35477757, 36496390]

Intercellular roles and location: intracellular
NetPath pathways: Tumor necrosis factor (TNF) alpha

Target: SMARCC2
Identifier: Q8TAQ2
Protein name: SWI/SNF complex subunit SMARCC2